Text mining of the figure suggests these Homo sapiens genes: FADS2, FADS1, ACY1

Caption: Diagram illustrating the biosynthetic pathway of n-3 and n-6 fatty acids from dietary precursors. The biosynthesis of EPA (20:5n-3) and DHA (22:6n-3) from dietary α-linolenic acid (18:3n-3), and arachidonic acid (20:4n-6) from linoleic acid (18:2n-6), requires a series of common and competitive microsomal elongation and delta-5 and delta-6 desaturase-mediated reactions. The final synthesis of DHA requires additional modifications within peroxisomes. Preformed DHA (22:6n-3), the principle membrane esterified n-3 fatty acid, and EPA can be obtained directly from the diet. COX-2 mediated metabolism of DHA and arachidonic acid yields anti-inflammatory docosenoids and proinflammatory eicosanoids, respectively. Because the n-6 and n-3 arms compete for common biosynthetic enzymes, elevations in the dietary LA : ALA ratio increase n-6 fatty acid biosynthesis (reflected as reductions in membrane LA and elevations in downstream fatty acid metabolites) and reduced n-3 fatty acid biosynthesis from ALA (reflected as reductions in membrane EPA+DHA).
Paper: Membrane Omega-3 Fatty Acid Deficiency as a Preventable Risk Factor for Comorbid Coronary Heart Disease in Major Depressive Disorder. Robert K. McNamara. Cardiovasc Psychiatry Neurol. 2009;2009:362795. PMC2774576, F1
Pathway figure: Diagram illustrating the biosynthetic pathway of n-3 and n-6 fatty acids from dietary precursors
